A compound

## Properties
  Formula: C15H22ClNO2
  Exact mass: 283.1339
  Mol weight: 283.79

## Classification
  Pesticides > Obsolete pesticides > Herbicides > Anilide herbicides

Name of this compound: Delachlor
KEGG compound C19050

## Cross-references
  CAS: 24353-58-0
  PubChem: 124489722
  ChEBI: 82177
